Pathway: gluconeogenesis
Organism: Thermococcus sibiricus (strain DSM 12597 / MM 739)

Class: Carbohydrate biosynthesis

Member: Phosphoenolpyruvate carboxykinase [GTP], gene pckG (TSIB_0151), UniProt C6A0S4, EC 4.1.1.32
  oxaloacetate + GTP = phosphoenolpyruvate + GDP + CO2 [RHEA:10388]
  Cofactors: Mn(2+)
  Location: Cytoplasm
  Function: Catalyzes the conversion of oxaloacetate (OAA) to phosphoenolpyruvate (PEP), the rate-limiting step in the metabolic pathway that produces glucose from lactate and other precursors derived from the citric acid cycle.
  Evidence for the pathway: by sequence model
